SynGO synapse annotation of Gpc4
GO-CAM causal activity model. Organism: Rattus norvegicus.
Rationale: GPC4 is sufficient to increase surface clustering of GluA1 AMPA receptors and to induce structural synapse formation. 21/2/2018 Pim - GPC6 is a protein secreted by astrocytes, but also seems anchored to the presynaptic membrane (see ticket #2208).. Experimental description: Methods Purification and culture of RGCs and astrocytes RGCs were purified by sequential immunopanning to greater than 99% purity from P5-P7 Sprague-Dawley rats.
Gene products: Gpc4

Annotated activities:
1. activity of Gpc4 [RNAi, cell-based assay, confocal microscopy, knockout, over expression analysis, patch-clamp recording: PMID 22722203]
   part of: regulation of neurotransmitter receptor localization to postsynaptic specialization membrane (occurs in glutamatergic synapse (part of hippocampal formation)) [PMID 22722203]
2. activity of Gpc4 [RNAi, cell-based assay, confocal microscopy, knockout, over expression analysis, patch-clamp recording: PMID 22722203]
   part of: regulation of neurotransmitter receptor localization to postsynaptic specialization membrane (occurs in glutamatergic synapse (part of retina)) [PMID 22722203]